Curated chemical-gene interactions, Comparative Toxicogenomics Database
Organism: Mus musculus

The compound results in decreased activity of protein:
- Ache (PMID 33176172)

Interactions in context:
- Obidoxime Chloride inhibits the reaction [the compound results in decreased activity of ACHE protein] (PMID 33176172)

Compound: ethylparaoxon (MeSH C121104)
